TPSAB1 (Homo sapiens): relations recorded in Recon X
The pairs below are inferred automatically from reactions and complexes. Any citations are for those, not for the pair itself.

TPSAB1 catalyses a step that follows the step catalysed by ABCA1 [PMID 200, 1800960, 10574970, 14770309, 14770310, 18195088]; CPA1 [PMID 1309362, 1800960]; CPA2 [PMID 1309362, 1800960]; CPA6 [PMID 1309362, 1800960]; SLC3A1 [PMID 1800960, 10958334, 11546643, 18195088, 19184091]; SLC3A2 [PMID 200, 1800960, 10574970, 12634921, 14770309, 14770310 and 2 more]; SLC43A1 [PMID 1800960, 12930836, 14624363, 15659399]; SLC43A2 [PMID 1800960, 12930836, 14624363, 15659399]; SLC7A5 [PMID 1800960, 12634921, 14770309, 14770310, 19035290]; SLC7A6 [PMID 1800960, 14770309, 14770310]; SLC7A8 [PMID 200, 1800960, 10574970, 14770309, 14770310, 18195088]; SLC7A9 [PMID 1800960, 10958334, 11546643, 18195088, 19184091].
TPSAB1 catalyses a step that precedes the step catalysed by ABCA1 [PMID 200, 1800960, 10574970, 14770309, 14770310, 18195088]; CPA1 [PMID 1309362, 1800960]; CPA2 [PMID 1309362, 1800960]; CPA6 [PMID 1309362, 1800960]; SLC38A1 [PMID 1348489, 1376926, 1800960, 7534987, 8954799, 10391915 and 8 more]; SLC38A4 [PMID 1348489, 1376926, 1800960, 7534987, 8954799, 10391915 and 8 more]; SLC3A2 [PMID 200, 1348489, 1376926, 1800960, 7534987, 8954799 and 13 more]; SLC43A1 [PMID 1800960, 12930836, 14624363, 15659399]; SLC43A2 [PMID 1800960, 12930836, 14624363, 15659399]; SLC6A14 [PMID 1348489, 1376926, 1800960, 7534987, 8954799, 10391915 and 9 more]; SLC7A1 [PMID 1348489, 1376926, 1800960, 7534987, 8954799, 10391915 and 8 more]; SLC7A2 [PMID 1348489, 1376926, 1800960, 7534987, 8954799, 10391915 and 8 more]; SLC7A3 [PMID 1348489, 1376926, 1800960, 7534987, 8954799, 10391915 and 8 more]; SLC7A5 [PMID 1800960, 14770309, 14770310]; SLC7A6 [PMID 1800960, 11546643, 14770309, 14770310, 18195088]; SLC7A7 [PMID 1800960, 11546643, 18195088]; SLC7A8 [PMID 200, 1800960, 10574970, 14770309, 14770310, 18195088].
TPSAB1 controls consumption of Kinetensin 1-3 [PMID 1800960]; L-leucine [PMID 1800960].
TPSAB1 controls production of Kinetensin 1-3 [PMID 1800960]; L-leucine [PMID 1800960].